Candidate Homo sapiens genes, from OCR of the figure and alias matching: BRAF, ATM, MYC, BCL3, STAT3, BRD4, FOXA2, CDC25A, TK1, NUMB, PCNA, MTOR, CTNNB1, SMAD2, GSK3B, APC, SIAH1, OVOL1

Caption: Functions of IKKα in cancer cell signalling pathways. Upon DNA damage, IKKα phosphorylates critical components of the DDR pathway, promoting DNA repair. IKKα also regulates the expression of Notch1-target genes. In ERα-signalling, IKKα promotes the estrogen-dependent expression of genes involved in cell cycle progression. IKKα has dual roles in Myc/TGF-β signalling where it promotes the expression of Myc antagonists in SCC, while in prostate cancer it promotes c-Myc transcriptional activity. In Wnt/β-catenin signalling, IKKα prevents the degradation of β-catenin, promoting transcription of its target genes. In mTOR, IKKα enhances mTORC1 activity through phosphorylation, and promotes Akt signalling through association with mTORC2
Paper: The roles of IKKα in normal physiology and cancer. Simoni Besta, et al. Cell Commun Signal. 2026;24(NA). PMC13227634, F3
Pathway figure: Functions of IKKA in cancer cell signalling pathways
